IGLV3-21
Organism: Homo sapiens
Identifier: P80748
Protein name: Immunoglobulin lambda variable 3-21

Regulation collected from pathway and interaction resources:
1. AR (Androgen receptor) regulates transcription of IGLV3-21 [HTRIdb; PMID 20610535]
2. FOXP3 (Forkhead box protein P3) regulates transcription of IGLV3-21 [HTRIdb; PMID 20554955]

Intercellular roles and location: cell surface, ecm, extracellular, plasma membrane, secreted